Organism: Saccharomyces cerevisiae S288C
Source: CYC2008 curated catalogue

Subunits:
- BRE2
- SDC1
- SET1
- SHG1
- SPP1
- SWD1
- SWD2
- SWD3

Method: Affinity Capture-MS
References: PMID 11742990

Complex: COMPASS complex